# 1-(beta-D-Galactosyl)-2-(2-hydroxyacyl)sphingosine
KEGG compound C04708

Properties:
- Formula: C26H48NO9R

Reactions:
- UDP-alpha-D-galactose + 2-(2-Hydroxyacyl)sphingosine <=> UDP + 1-(beta-D-Galactosyl)-2-(2-hydroxyacyl)sphingosine (R04322, EC 2.4.1.47)

Cross-references:
- PubChem: 7281
- ChEBI: 16994
